Regulon: XylR regulon
Organism: Clostridium butyricum 5521
Source: RegPrecise 3
Regulator type: Transcription factor
Regulation mode: repressor
Size: 6 genes in 3 operons
Method: comparative genomics reconstruction; positions are relative to the first gene's start codon
Biological process: Xylose utilization
Effector: Xylose
Regulator family: ROK
Regulator locus tag: CBY_2343
Regulog: XylR - Clostridia-1

Regulated operons:
Operon tal-tkt
  Site: ACTTATTAAATATATTTTTAAAAGA at -70 (score 6.4)
  tal (CBY_2344): Transaldolase (EC 2.2.1.2)
  tkt (CBY_2345): Transketolase (EC 2.2.1.1)
Operon CAC2611-xylA-II
  Site: ACTTATTAAAATACATTTAAAAAGT at -87 (score 7.1)
  CAC2611 (CBY_2380): hypothetical protein
  xylA-II (CBY_2379): novel Xylose isomerase (EC 5.3.1.5)
Operon xylB-xylR
  Sites: ACTTATTAAAATACATTTAAAAAGA at -92 (score 7.1); ACATTTAAAAAGAATTTTAATAATT at -80 (score 5.6)
  xylB (CBY_2342): Xylulose kinase (EC 2.7.1.17)
  xylR (CBY_2343): Xylose repressor XylR, ROK family
